Pathway: purine nucleotide biosynthesis
Organism: Salmonella agona (strain SL483)

Class: Purine metabolism

Regulator: HTH-type transcriptional repressor PurR, gene purR (SeAg_B1744), UniProt B5F6L7
  Function: Is the main repressor of the genes involved in the de novo synthesis of purine nucleotides, regulating purB, purC, purEK, purF, purHD, purL, purMN and guaBA expression. PurR is allosterically activated to bind its cognate DNA by binding the purine corepressors, hypoxanthine or guanine, thereby effecting transcription repression.
